Equation: L-arginyl-[protein] + S-adenosyl-L-methionine = N(omega)-methyl-L-arginyl-[protein] + S-adenosyl-L-homocysteine + H(+)
Left side:
- L-arginyl-[protein]: GENERIC:10532; reactive part L-arginine residue (CHEBI:29965)
- S-adenosyl-L-methionine [S-adenosyl-L-methionine zwitterion]: CHEBI:59789; formula C15H23N6O5S, charge 1; SMILES C[S+](CC[C@H]([NH3+])C(=O)[O-])C[C@H]1O[C@@H](n2cnc3c(N)ncnc32)[C@H](O)[C@@H]1O
Right side:
- N(omega)-methyl-L-arginyl-[protein]: GENERIC:11990; reactive part N(omega)-methyl-L-arginine residue (CHEBI:65280)
- S-adenosyl-L-homocysteine [S-adenosyl-L-homocysteine zwitterion]: CHEBI:57856; formula C14H20N6O5S, charge 0; SMILES Nc1ncnc2c1ncn2[C@@H]1O[C@H](CSCC[C@H]([NH3+])C(=O)[O-])[C@@H](O)[C@H]1O
- H(+) [hydron]: CHEBI:15378; formula H, charge 1; SMILES [H+]
Reaction SMILES (left to right): *N[C@@H](CCCNC(N)=[NH2+])C(*)=O.C[S+](CC[C@H]([NH3+])C(=O)[O-])C[C@H]1O[C@@H](N2C=NC3=C2N=CN=C3N)[C@H](O)[C@@H]1O>>*N[C@@H](CCCNC(=[NH2+])NC)C(*)=O.NC1=NC=NC2=C1N=CN2[C@@H]1O[C@H](CSCC[C@H]([NH3+])C(=O)[O-])[C@@H](O)[C@H]1O.[H+]
Status: approved, chemically balanced.

Enzymes curated in Swiss-Prot (31 proteins, 17 organisms):
- Homo sapiens (Human): PRMT3 (O60678; physiological direction left-to-right; curator inference; PMID:33495566); PRMT1 (Q99873; physiological direction left-to-right; experimental; PMID:11448779); PRMT8 (Q9NR22; physiological direction left-to-right; experimental; PMID:16051612, PMID:17925405, PMID:18320585); PRMT7 (Q9NVM4; experimental; PMID:25294873)
- Mus musculus (Mouse): Prmt8 (Q6PAK3; physiological direction left-to-right; by similarity); Prmt3 (Q922H1; physiological direction left-to-right; by similarity); Prmt7 (Q922X9; by similarity); Prmt1 (Q9JIF0; physiological direction left-to-right; experimental; PMID:15327772)
- Rattus norvegicus (Rat): Prmt3 (O70467; physiological direction left-to-right; experimental; PMID:9642256); Prmt7 (Q5U4E8; by similarity); Prmt1 (Q63009; physiological direction left-to-right; experimental; PMID:19405910)
- Saccharomyces cerevisiae (strain ATCC 204508 / S288c) (Baker's yeast): HMT1 (P38074; physiological direction left-to-right; experimental; PMID:8647869, PMID:8668183)
- Xenopus laevis (African clawed frog): prmt7 (Q6PCI6; by similarity); prmt1-b (Q6VRB0; physiological direction left-to-right; experimental; PMID:18636753); prmt1-a (Q8AV13; physiological direction left-to-right; experimental; PMID:12466543)
- Arabidopsis thaliana (Mouse-ear cress): PRMT3 (Q0WVD6; physiological direction left-to-right; by similarity)
- Bos taurus (Bovine): PRMT7 (A6QQV6; by similarity)
- Caenorhabditis elegans: prmt-1 (Q9U2X0; physiological direction left-to-right; by similarity)
- Chlamydomonas reinhardtii (Chlamydomonas smithii): PRMT1 (A8IEF3; physiological direction left-to-right; by similarity)
- Cricetulus longicaudatus (Long-tailed dwarf hamster): Prmt7 (Q99MI9; by similarity)
- Danio rerio (Zebrafish) (Brachydanio rerio): prmt7 (A2AV36; by similarity); prmt8b (Q5RGQ2; physiological direction left-to-right; by similarity)
- Dictyostelium discoideum (Social amoeba): prmt1 (Q54EF2; physiological direction left-to-right; by similarity)
- Gallus gallus (Chicken): PRMT7 (Q5ZIB9; by similarity)
- Oryza sativa subsp. indica (Rice): PRMT3 (A2YP56; physiological direction left-to-right; by similarity); PRMT1 (A2Z0C0; physiological direction left-to-right; by similarity)
- Oryza sativa subsp. japonica (Rice): PRMT3 (A3BMN9; physiological direction left-to-right; by similarity); PRMT1 (Q0J2C6; physiological direction left-to-right; by similarity)
- Schizosaccharomyces pombe (strain 972 / ATCC 24843) (Fission yeast): rmt3 (O13648; physiological direction left-to-right; by similarity); rmt1 (Q9URX7; physiological direction left-to-right; by similarity)
- Xenopus tropicalis (Western clawed frog) (Silurana tropicalis): prmt1 (Q28F07; physiological direction left-to-right; by similarity)

Literature: PMID:11724789, PMID:25979344, PMID:9752719, PMID:9642256, PMID:17709427, PMID:11413150, PMID:25294873, PMID:10713084, PMID:2981218, PMID:15044439, PMID:2461933

Enzyme classification: EC 2.1.1.321, type III protein arginine methyltransferase
Gene Ontology function: GO:0035241 protein-arginine omega-N monomethyltransferase activity
Cross-references: MetaCyc 2.1.1.124-RXN; MetaCyc 2.1.1.125-RXN; MetaCyc 2.1.1.126-RXN; MetaCyc RXN-16889; KEGG R04718; KEGG R04719; KEGG R11216
Comment: RHEA:48100 part of RHEA:48096 RHEA:48100 part of RHEA:48108
Rhea entry RHEA:48100.
